NimR regulon
Haemophilus influenzae Rd KW20, RegPrecise 3

Biological process: Nickel homeostasis
Effector: Nickel ion, (Ni2+)
Regulator family: MerR
Regulator locus tag: HI1623
Regulog: NimR - Pasteurellales
Regulator type: Transcription factor
Regulation mode: activator
Size: 4 genes in 2 operons
Method: comparative genomics reconstruction; positions are relative to the first gene's start codon

Regulated operons:
- nikK-nikL-nikM. Site: ATTCTAAAGTTACTTCATATT at -66 (score 6.4). Genes: nikK (HI1624): Additional periplasmic component NikK of nickel ECF transporter; nikL (HI1622): Additional component NikL of nickel ECF transporter; nikM (HI1621): Substrate-specific component NikM of nickel ECF transporter.
- nimR. Site: AATATGAAGTAACTTTAGAAT at -44 (score 6.4). Genes: nimR (HI1623): Nickel-responsive transcriptional regulator, MerR family.
